Regulon: PhnR2 regulon
Organism: Burkholderia xenovorans LB400
Source: RegPrecise 3
Regulator type: Transcription factor
Size: 9 genes in 2 operons
Method: comparative genomics reconstruction; positions are relative to the first gene's start codon
Biological process: 2-aminoethylphosphonate utilization
Effector: 2-aminoethylphosphonate
Regulator family: GntR/Others
Regulator locus tag: Bxe_B1871
Regulog: PhnR2 - Burkholderia

Regulated operons:
- phnS2-phnT2-phnU2-phnV-phnR2-phnA2-gap-COG4341. Site: GTTGTTGGCAAT at -145 (score 4.4). Genes: phnS2 (Bxe_B1875): 2-aminoethylphosphonate ABC transporter, periplasmic binding component (TC 3.A.1.9.1); phnT2 (Bxe_B1874): 2-aminoethylphosphonate ABC transporter, ATP-binding protein (TC 3.A.1.9.1); phnU2 (Bxe_B1873): 2-aminoethylphosphonate ABC transporter, permease protein I (TC 3.A.1.9.1); phnV (Bxe_B1872): 2-aminoethylphosphonate ABC transporter, permease protein II (TC 3.A.1.9.1); phnR2 (Bxe_B1871): 2-aminoethylphosphonate uptake and metabolism regulator, GntR family; phnA2 (Bxe_B1870): Phosphonoacetate hydrolase (EC 3.11.1.2); gap (Bxe_B1869): putative NADP-dependentglyceraldehyde-3- phosphate dehydrogenase; COG4341 (Bxe_B1868): HD phosphohydrolase-like protein.
- Bxe_B1876. Site: ATTGCCAACAAC at -213 (score 4.4). Genes: Bxe_B1876: 2-aminoethylphosphonate:pyruvate aminotransferase (EC 2.6.1.37).
